DUN1
Saccharomyces cerevisiae, iPTMnet

Note: the organism is that of the substrates

Substrates (phosphorylation sites) (13):
- DIF1 (Dif1p): S104 (PhosphoGRID); S108 (PhosphoGRID); S109 (PhosphoGRID); T105 (PhosphoGRID); S104 (RLIMS-P); T105 (RLIMS-P); PMID 18851834, 26970775
- ECM21 (Ecm21p): S550 (PhosphoGRID); PMID 18407956, 20190278
- GLE1 (nucleoporin GLE1): S108 (PhosphoGRID); PMID 17563356, 18407956, 20190278
- IRR1 (cohesin subunit IRR1): S343 (PhosphoGRID); PMID 18407956, 20190278
- MLP1 (Mlp1p): S1670 (PhosphoGRID); S1723 (PhosphoGRID); PMID 20190278, 18407956
- MRP8 (Mrp8p): S13 (PhosphoGRID); PMID 17563356, 18407956, 20190278
- NEJ1 (Nej1p): S297 (PhosphoGRID); S298 (PhosphoGRID); PMID 17101301
- NPL3 (mRNA-binding protein NPL3): S224 (PhosphoGRID); PMID 15665377, 17330950, 17563356, 18407956, 19779198, 20190278, 20702584, 21126336, 21177495
- NUP159 (FG-nucleoporin NUP159): S182 (PhosphoGRID); PMID 19779198, 20190278
- RCO1 (Rco1p): S68 (PhosphoGRID); PMID 18407956, 20190278
- RLP7 (Rlp7p): S278 (PhosphoGRID); PMID 17287358, 18407956, 19779198, 20190278
- RNR3 (ribonucleotide-diphosphate reductase subunit RNR3): S806 (PhosphoGRID); PMID 17563356, 18407956, 20190278
- SML1 (ribonucleotide reductase inhibiting protein SML1): S56 (UniProt); S58 (UniProt); S60 (UniProt); PMID 14684746
